Fatty acid metabolism in Mycobacterium tuberculosis (strain CDC 1551 / Oshkosh)

Class: Lipid metabolism

Member: Acyl carrier protein MT0109, gene MT0109, UniProt P9WM64
  Cofactors: pantetheine 4'-phosphate
  Function: Acyl-carrier protein (ACP) involved in the biosynthesis of a unique class of isonitrile lipopeptides (INLPs) that seem to function as virulence factors in M.tuberculosis and to play a role in metal acquisition. Is the dedicated ACP for the loading of activated acyl groups catalyzed by FadD10.
  Evidence for the pathway: by similarity
Member: NADPH oxidoreductase, gene MT3327, UniProt P9WNE8, EC 1.-.-.-
  Cofactors: [2Fe-2S] cluster, FAD
  Location: Cell membrane; Peripheral membrane protein; Cytoplasmic side
  Function: Is likely involved in the aerobic desaturation system responsible for the synthesis of oleic acid from stearoyl-CoA; oleic acid is a precursor of mycobacterial membrane phospholipids and triglycerides. Is the electron transfer partner for the stearoyl-CoA 9-desaturase DesA3. Catalyzes electron transfer reaction between NADPH and the diiron center of DesA3. Cannot use NADH.
  Evidence for the pathway: by similarity
Member: Putative acyl-[acyl-carrier-protein] desaturase DesA1, gene desA1 (MT0846), UniProt P9WNZ6, EC 1.14.19.-
  Cofactors: Fe(2+)
  Location: Cell surface
  Function: May be a desaturase involved in mycobacterial fatty acid biosynthesis.
  Evidence for the pathway: by similarity
Member: Putative acyl-[acyl-carrier-protein] desaturase DesA2, gene desA2 (MT1126), UniProt P9WNZ4, EC 1.14.19.-
  Cofactors: Fe(2+)
  Function: May be a desaturase involved in mycobacterial fatty acid biosynthesis.
  Evidence for the pathway: by similarity
Member: NADPH-dependent stearoyl-CoA 9-desaturase, gene desA3 (MT3326), UniProt P9WNZ2, EC 1.14.19.n4
  octadecanoyl-CoA + NADPH + O2 + H(+) = (9Z)-octadecenoyl-CoA + NADP(+) + 2 H2O [RHEA:37971]
  Cofactors: Fe(2+)
  Location: Cell membrane; Multi-pass membrane protein
  Function: Is likely involved in the aerobic desaturation system responsible for the synthesis of oleic acid from stearoyl-CoA; oleic acid is a precursor of mycobacterial membrane phospholipids and triglycerides. Catalyzes the conversion of stearoyl-CoA to oleoyl-CoA by introduction of a cis double bond between carbons 9 and 10 of the acyl chain. Requires the electron transfer partner Rv3230c to pass two electrons from NADPH to its active site diiron center. Is also able to catalyze the 9-desaturation of palmitoyl-CoA to palmitoleoyl-CoA.
  Evidence for the pathway: by similarity
Member: Medium/long-chain-fatty-acid--[acyl-carrier-protein] ligase FadD10, gene fadD10 (MT0108), UniProt P9WQ54, EC 6.2.1.20, 6.2.1.47
  a medium-chain fatty acid + holo-[ACP] + ATP => a medium-chain fatty acyl-[ACP] + AMP + diphosphate [RHEA:50460]
  a medium-chain fatty acid + ATP + H(+) => a medium-chain fatty acyl-AMP + diphosphate [RHEA:56920]
  a medium-chain fatty acyl-AMP + holo-[ACP] => a medium-chain fatty acyl-[ACP] + AMP + H(+) [RHEA:63636]
  a long-chain fatty acid + holo-[ACP] + ATP => a long-chain fatty acyl-[ACP] + AMP + diphosphate [RHEA:45588]
  a long-chain fatty acid + ATP + H(+) => a long-chain fatty acyl-AMP + diphosphate [RHEA:52336]
  a long-chain fatty acyl-AMP + holo-[ACP] => a long-chain fatty acyl-[ACP] + AMP + H(+) [RHEA:63632]
  a (2E)-enoyl fatty acid + holo-[ACP] + ATP => a (2E)-enoyl-[ACP] + AMP + diphosphate [RHEA:74911]
  a (2E)-enoyl fatty acid + ATP + H(+) => a (2E)-2-fatty-enoyl-AMP + diphosphate [RHEA:74915]
  a (2E)-2-fatty-enoyl-AMP + holo-[ACP] => a (2E)-enoyl-[ACP] + AMP + H(+) [RHEA:74919]
  a (3R)-3-isocyanyl-fatty acid + holo-[ACP] + ATP => a (3R)-3-isocyanyl-fatty acyl-[ACP] + AMP + diphosphate [RHEA:74955]
  a (3R)-3-isocyanyl-fatty acid + ATP + H(+) => a (3R)-3-isocyanyl-fatty acyl-AMP + diphosphate [RHEA:74967]
  a (3R)-3-isocyanyl-fatty acyl-AMP + holo-[ACP] => a (3R)-3-isocyanyl-fatty acyl-[ACP] + AMP + H(+) [RHEA:74975]
  Cofactors: Mg(2+)
  Location: Cytoplasm
  Function: Acyl:acyl-carrier protein ligase involved in the biosynthesis of a unique class of isonitrile lipopeptides (INLPs) that seem to function as virulence factors in M.tuberculosis and to play a role in metal acquisition (By similarity). Catalyzes the activation of medium/long-chain fatty acids as acyl-adenylates (acyl-AMP), which are then transferred to the phosphopantetheine arm of the acyl-carrier protein (ACP) MT0109. Acts twice during the INLP pathway, catalyzing the activation of a (2E)-enoyl fatty acid as well as the corresponding (3R)-3-isocyanyl-fatty acid as acyl-adenylates (acyl-AMP), and then the acyl transfer to the dedicated acyl-carrier protein MT0109 (By similarity).
  Evidence for the pathway: by similarity
